Organism: Sphingopyxis alaskensis (strain DSM 13593 / LMG 18877 / RB2256) (Sphingomonas alaskensis)

Sub-pathway: glycine from L-serine
Step 1 of 1: Serine hydroxymethyltransferase, gene glyA (Sala_0791), UniProt Q1GV11, EC 2.1.2.1
  (6R)-5,10-methylene-5,6,7,8-tetrahydrofolate + glycine + H2O = (6S)-5,6,7,8-tetrahydrofolate + L-serine [RHEA:15481]
  Cofactors: pyridoxal 5'-phosphate
  Location: Cytoplasm
  Evidence for the pathway: by sequence model

Pathway: glycine biosynthesis (amino-acid biosynthesis) in Sphingopyxis alaskensis (strain DSM 13593 / LMG 18877 / RB2256) (Sphingomonas alaskensis).
